SNX13 (Homo sapiens): relations recorded in Comparative Toxicogenomics Database
This database curates links between chemicals and genes. Its gene-to-gene pairs are inferred by rule, often only because both genes are linked to the same chemical, so the cited papers may not show a direct effect.

SNX13 has its state changed by AQP7 [PMID 11972053, 32406909]; AQP9 [PMID 11972053, 19341753, 32406909]; AS3MT [PMID 28537708, 32406909]; CTSL [PMID 23968587, 32406909]; GSTO1 [PMID 16930657, 32406909]; PNP [PMID 12928150, 19248796, 32406909]; SLCO1B1 [PMID 16479312, 32406909].
SNX13 is affected by (-)-epigallocatechin 3-gallate [PMID 22079256]; 5-aza-2'-deoxycytidine [PMID 19194470]; CGP 52608 [PMID 28238834]; Vitamin E [PMID 19244175]; aflatoxin B1 [PMID 27153756]; all-trans-retinoic acid [PMID 33167477]; antimycin A [PMID 33512557]; aristolochic acid A [PMID 33212167]; arsenite(3-) [PMID 32406909]; azoxystrobin [PMID 33512557]; benzo[a]pyrene diol epoxide I [PMID 19150397]; butanal [PMID 26079696]; cadmium atom [PMID 35301059]; caffeine [PMID 35688186]; cobalt dichloride [PMID 19376846]; coumestrol [PMID 19167446]; dicrotophos [PMID 28302478]; doxorubicin [PMID 29803840]; hydrogen peroxide [PMID 18951874]; isotretinoin [PMID 20436886]; leflunomide [PMID 28988120]; methyl methanesulfonate [PMID 23649840]; methylmercury chloride [PMID 28001369]; picoxystrobin [PMID 33512557]; potassium chromate [PMID 22079256].
SNX13 is affected by rotenone [PMID 33512557]; silicon dioxide [PMID 25351596]; sunitinib [PMID 31533062]; theophylline [PMID 18951874]; torcetrapib [PMID 23228038]; valproic acid [PMID 23179753, 24383497, 24935251, 25192806, 28001369].
SNX13 is in a complex with G3BP1; RORA.